Organism: Bacillales
Source: RegPrecise 3
Regulator type: Transcription factor
Regulation mode: repressor
Genomes: Bacillus clausii KSM-K16 (2 genes); Oceanobacillus iheyensis HTE831 (1 genes); Bacillus subtilis subsp. subtilis str. 168 (4 genes); Bacillus cereus ATCC 14579 (3 genes); Geobacillus kaustophilus HTA426 (3 genes); Bacillus halodurans C-125 (4 genes); Bacillus licheniformis DSM 13 (5 genes); Bacillus pumilus SAFR-032 (4 genes); Bacillus amyloliquefaciens FZB42 (4 genes)
Most common sites: AAATTGGTATAGATCACTAG, TAATTGGTATAGACAACTAA, TAACATGTATAGACAACTGT, CAGCTGGTCTAGATCACTAG, TAGAATGTATAGACAACTAC, TTAGTGGTATAGACAACTAG

Regulated gene orthologs, most conserved first:
- nagB (Glucosamine-6-phosphate deaminase (EC 3.5.99.6)): 9 of 9 genomes (ABC1490, OB0611, BSU35020, BC4054, GK2276, BH0420, BLi04349, BPUM_3139, RBAM_032210)
- nagA (N-acetylglucosamine-6-phosphate deacetylase (EC 3.5.1.25)): 8 of 9 genomes (ABC1489, BSU35010, BC4055, GK2277, BH0421, BLi04348, BPUM_3138, RBAM_032200)
- nagR (Transcriptional regulator of N-acetylglucosamine utilization, GntR): 7 of 9 genomes (BSU35030, BC4053, GK2275, BH0419, BLi04350, BPUM_3140, RBAM_032220)
- nagP (PTS system, N-acetylglucosamine-specific IIB component (EC 2.7.1.69) / PTS system, N-acetylglucosamine-specific IIC component (EC 2.7.1.69)): 5 of 9 genomes (BSU07700, BH0422, BLi04352, BPUM_0720, RBAM_007900)
- murQ2 (N-acetylmuramic acid 6-phosphate etherase (EC 4.2.-.-)): 1 of 9 genomes (BLi04351)

Regulog: NagR - Bacillales
Biological process: N-acetylglucosamine utilization
Effector: N-acetylglucosamine-6-phosphate
Regulator family: GntR/Others
